2-deoxy-ribono-1,5-lactone (cpd47576) in ModelSEED biochemistry

formula C5H8O4, charge 0, mass 132.116; SMILES O=C1C[C@H](O)[C@H](O)CO1; InChIKey WJMBPCQZHJVZHJ-IUYQGCFVSA-N

MetaCyc CPD-22288

Formed in:
- 2 Cytochromes-C-Oxidized + 2-deoxy-beta-D-ribopyranose <=> 2 H+ + 2 Cytochromes-C-Reduced + 2-deoxy-ribono-1,5-lactone (rxn58325)
Consumed in:
- H2O + 2-deoxy-ribono-1,5-lactone => H+ + 2-deoxy-ribonate (rxn59661)